Regulon: FlpA regulon
Species: Lactobacillus acidophilus NCFM
Database: RegPrecise 3
Biological process: Heavy metal resistance
Effector: Oxygen
Regulator family: CRP
Regulator locus tag: LBA1969, LBA0544
Regulog: FlpA - Lactobacillaceae
Regulator type: Transcription factor
Regulation mode: activator (repressor)
Size: 4 genes in 2 operons
Method: comparative genomics reconstruction; positions are relative to the first gene's start codon

Regulated operons:
- copZ-dps-flpA. Site: AAATTGACGATCATCAAGTT at -81 (score 6). Genes: copZ (LBA0542): Copper chaperone; dps (LBA0543): Non-specific DNA-binding protein Dps / Iron-binding ferritin-like antioxidant protein / Ferroxidase (EC 1.16.3.1); flpA (LBA0544): Heavy metal resistance transcriptional regulator FlpA, Crp family.
- cadA. Site: ATCTTGATAACAGTCAAGTC at -75 (score 5.4). Genes: cadA (LBA0541): Lead, cadmium, zinc and mercury transporting ATPase (EC:3.6.3.-).
